nrdR-ribDE-nusB-thiL-pgpA
Escherichia coli K-12 MG1655, RegulonDB 14.5

Location: 433002-437107, forward strand
Promoter sequences: the transcription start is the capital letter

Genes in order:
1. nrdR (b0413): NrdR
2. ribD (b0414): fused diaminohydroxyphosphoribosylaminopyrimidine deaminase / 5-amino-6-(5-phosphoribosylamino)uracil reductase
3. ribE (b0415): 6,7-dimethyl-8-ribityllumazine synthase
4. nusB (b0416): transcription antitermination protein NusB
5. thiL (b0417): thiamine monophosphate kinase
6. pgpA (b0418): phosphatidylglycerophosphatase A

Transcription units:
- nrdR, ribD, ribE, nusB, thiL, pgpA, from promoter nrdRp (sigma70), start -25 from nrdR, sequence ctttatctcaaaagcgttgcgcctttgttgtatcgtcagttcagggtaaaatagatttccGttaaccacctggtcaggacg. Strong evidence, PMID 17496099.
- ribE, nusB, thiL, pgpA, from promoter ribEp (sigma32), start -143 from ribE, sequence ccgcggattatgcacgctgccagggcttgagaaattagccgacgccccccaatttaaattCaaagagatacgtcatgtagg. Weak evidence, PMID 16818608.
